SMARCC1: innate immunity interactions
Curated in InnateDB. Organism: Homo sapiens.

RNF2 (RING1B) physically associates with SMARCC1 (physical association). anti bait coimmunoprecipitation, epithelial cell, prostate gland, PMID 24457600